Candidate Homo sapiens genes, from OCR of the figure and alias matching: GLS, MTOR, BDNF

Caption: Metabolic characteristics of microglia. LPS and ATP effectively promoted glycolysis via the mTOR signaling pathway in microglia, while LPS inhibited OXPHOS but ATP activated OXPHOS. Microglia can also utilize glutamine as an energy source to maintain mitochondrial activity. LPS, lipopolysaccharide; TLRs, Toll-like receptors; OXPHOS, oxidative phosphorylation; ROS, Reactive oxygen species; TNF-α, tumoral necrosis factor α; IL-1β, interleukin-1β; IL-6, interleukin-6; mTOR, mammalian target of rapamycin; Gln, Glutamine; Glu, Glutamate; Gls, Glutaminase; BDNF, brain-derived neurotrophic factor
Paper: Microglia and macrophage metabolism: a regulator of cerebral gliomas. Yue Deng, et al. Cell Biosci. 2024;14(NA). PMC11022384, F3
Pathway figure: Metabolic characteristics of microglia
